# asparagine---oxo-acid transaminase
KEGG ortholog K22457
EC: 2.6.1.14

Reactions catalysed:
- L-Asparagine + 2-Oxo acid <=> 2-Oxosuccinamate + L-Amino acid (R01346)

Pathways:
- Alanine, aspartate and glutamate metabolism (map00250)
- Metabolic pathways (map01100)

Functional classification:
- Enzymes > 2. Transferases > 2.6  Transferring nitrogenous groups > 2.6.1  Transaminases > 2.6.1.14  asparagine---oxo-acid transaminase

Cross-references:
- COG: COG0436
- GO: 0047297

References:
- Yamada T et al. Prediction and identification of sequences coding for orphan enzymes using genomic and metagenomic neighbours. Mol Syst Biol 8:581 (2012) doi:10.1038/msb.2012.13
